Thyroid hormone action is modulated by the deiodinases
Type 2 deiodinase at the crossroads of thyroid hormone action. Rafael Arrojo e Drigo, et al. Int J Biochem Cell Biol. ;43(10):1432-1441. PMC3163779, F1

Thyroid hormone action is modulated by the deiodinases. T3 generated via D2-mediated deiodination acts via non-genomic mechanisms or the canonical nuclear thyroid hormone receptor pathway to regulate TSH and TRH secretion as well as cell development and metabolism. D3 terminates the thyroid hormone signaling pathway by inactivating T3 molecules into inactive substrates rT3 and/or T2.

Candidate Homo sapiens genes, from OCR of the figure and alias matching: TRH, TRA, TRB
